EC 1.13.11.77: oleate 10S-lipoxygenase (BRENDA)
Synonyms: (10S)-dioxygenase, (10S)-DOX, 10S-dioxygenase, 10S-DOX, heme dioxygenase, linoleate 10S-dioxygenase, linoleate 10S-DOX, linoleate heme 10S-dioxygenase, LOX, Np-diox, Npun_R5469, oleate heme 10S-dioxygenase

Protein:
- Pseudomonas sp., Pseudomonas sp. 42A2, Pseudomonas aeruginosa, Pseudomonas aeruginosa 42A2, Nostoc punctiforme, uncultured bacterium [Busquets 2004, Martinez 2010, Mashhadi 2015, Kim 2017, Amiraux 2017, Rontani 2021, Amiraux 2021]
- Npun_R5469 (B2J5P4); Nostoc punctiforme [Brash 2014]

Natural substrates and products:
- alpha-linolenate + O2 -> (8E,10S,12Z,15Z)-10-hydroperoxyoctadeca-8,12,15-trienoate; Nostoc punctiforme [Kim 2017, Brash 2014]
- linoleate + O2 -> (8E,10S,12Z)-10-hydroperoxyoctadeca-8,12-dienoate; Nostoc punctiforme [Mashhadi 2015, Kim 2017, Brash 2014]
- linoleate + O2 -> (8E,10S,12Z)-10-hydroperoxyoctadeca-8,12-dienoate (100% activity); Pseudomonas sp., Pseudomonas sp. 42A2 [Busquets 2004]
- oleate + O2 -> (8E,10S)-10-hydroperoxyoctadeca-8-enoate; Nostoc punctiforme [Brash 2014]
- oleate + O2 -> (8E,10S)-10-hydroperoxyoctadeca-8-enoate (46% activity compared to linoleate); Pseudomonas sp., Pseudomonas sp. 42A2 [Busquets 2004]
- oleate + O2 -> (8E,10S)-10-hydroperoxyoctadeca-8-enoate (preferred substrate); Nostoc punctiforme [Kim 2017]

Substrates and products:
- enzyme Np-diox is best described as an oleate or linoleate dioxygenase, albeit with alpha-linolenic acid very competitive at low substrate concentrations; Nostoc punctiforme [Brash 2014]
- optimization of assay conditions, overview; Nostoc punctiforme [Kim 2017]
- racemic 1-octen-3-ol is formed in reaction of linoleate 10S-hydroperoxide with hematin or ferrous ions; Nostoc punctiforme [Brash 2014]
- the activity of the enzyme is highest in unsaturated fatty acids containing double bonds in position 9 (oleic, linoleic and linolenic acids), linoleic acid being preferred over linolenic and oleic acids; Pseudomonas sp., Pseudomonas sp. 42A2 [Busquets 2004]
- alpha-linolenate + O2 -> (8E,10S,12Z,15Z)-10-hydroperoxyoctadeca-8,12,15-trienoate (60.4% activity compared to linoleate); Pseudomonas sp., Pseudomonas sp. 42A2 [Busquets 2004]
- arachidonate + O2 -> ? (0.9% activity compared to linoleate); Pseudomonas sp., Pseudomonas sp. 42A2 [Busquets 2004]
- cis-12-octadecenoate + O2 -> ? (8.9% activity compared to linoleate); Pseudomonas sp. [Busquets 2004]
- linoleate + O2 -> (8E,10S,12Z)-10-hydroperoxyoctadeca-8,12-dienoate (racemic substrate, absolute stereospecific reaction, only formation of 10S product); Nostoc punctiforme [Brash 2014]
- oleate + O2 -> (8E,10S)-10-hydroperoxyoctadeca-8-enoate; Pseudomonas aeruginosa, Pseudomonas aeruginosa 42A2 [Amiraux 2017]
- palmitoleic acid + O2 -> (8E,10S)-10-hydroperoxy-hexadeca-8-enoate; Pseudomonas aeruginosa, Pseudomonas aeruginosa 42A2, uncultured bacterium [Amiraux 2017, Rontani 2021, Amiraux 2021]
- petroselinoate + O2 -> ? (26.4% activity compared to linoleate); Pseudomonas sp. [Busquets 2004]
- triolein + O2 -> ? (0.4% activity compared to linoleate); Pseudomonas sp. [Busquets 2004]
- vaccenic acid + O2 -> ?; Pseudomonas aeruginosa, Pseudomonas aeruginosa 42A2 [Martinez 2010]

Metals and ions:
- Fe2+ (the enzyme contains 0.55 mol of Fe2+ per mol of protein); Pseudomonas sp. [Busquets 2004]
- Mg2+ (the presence of 1 mM Mg2+ increases enzyme activity 1.5fold); Pseudomonas sp. [Busquets 2004]
- Mn2+ (the enzyme contains 25 mmol Mn2+ per mol of protein); Pseudomonas sp. [Busquets 2004]

Activators (+):
- chaperone Gro7 (activates the enzyme about 200%); Nostoc punctiforme [Kim 2017]

Inhibitors (-):
- not inhibited by 5 mM KCN; Pseudomonas sp. [Busquets 2004]
- the enzyme is potently inhibited by 8,10,12- and 9,11,13-conjugated linoleic acid derivatives, found as impurities in the linoleic acid preparation from plant, overview; Nostoc punctiforme [Mashhadi 2015]
- (8,10,12-EEZ)-conjugated linoleic acid derivative (strong inhibition); Nostoc punctiforme [Mashhadi 2015]
- alpha-calendic acid ((8,10,12-ZEE)-conjugated linoleic acid derivative, strong inhibition); Nostoc punctiforme [Mashhadi 2015]
- alpha-eleostearic acid ((9,11,13-ZEE)-conjugated linoleic acid derivative, strong inhibition); Nostoc punctiforme [Mashhadi 2015]
- alpha-linolenic acid (13% inhibition); Nostoc punctiforme [Mashhadi 2015]
- Ba2+ (complete inhibition at 1 mM); Pseudomonas sp. [Busquets 2004]
- beta-calendic acid ((8,10,12-EEE)-conjugated linoleic acid derivative, complete inhibition); Nostoc punctiforme [Mashhadi 2015]
- beta-eleostearic acid ((9,11,13-EEE)-conjugated linoleic acid derivative, complete inhibition); Nostoc punctiforme [Mashhadi 2015]
- catalpic acid ((9,11,13-EEZ)-conjugated linoleic acid derivative); Nostoc punctiforme [Mashhadi 2015]
- EDTA (99% inhibition at 5 mM); Pseudomonas sp. [Busquets 2004]
- Fe3+ (complete inhibition at 1 mM); Pseudomonas sp. [Busquets 2004]
- jacaric acid ((8,10,12-ZEZ)-conjugated linoleic acid derivative, low inhibition); Nostoc punctiforme [Mashhadi 2015]
- Mg2+ (concentrations of Mg2+ higher than 1.25 mM inhibit activity strongly (90% of activity lost at 1.75 mM)); Pseudomonas sp. [Busquets 2004]
- oleate (at concentrations of oleate higher than 2.1 mM, the enzyme activity is inhibited by excess of substrate); Pseudomonas sp. [Busquets 2004]
- oxidized linoleic acid (6% inhibition); Nostoc punctiforme [Mashhadi 2015]
- punicic acid ((9,11,13-ZEZ)-conjugated linoleic acid derivative); Nostoc punctiforme [Mashhadi 2015]
- Zn2+ (complete inhibition at 1 mM); Pseudomonas sp. [Busquets 2004]

KM:
- 0.013 mM for alpha-linolenate (recombinant enzyme, pH and temperature not specified in the publication); Nostoc punctiforme [Brash 2014]
- 0.063 mM for linoleate (recombinant enzyme, pH and temperature not specified in the publication); Nostoc punctiforme [Brash 2014]
- 0.096 mM for alpha-linolenate (recombinant enzyme, pH 9.0, 35°C); Nostoc punctiforme [Kim 2017]
- 0.113 mM for oleate (recombinant enzyme, pH and temperature not specified in the publication); Nostoc punctiforme [Brash 2014]
- 0.236 mM for linoleate (recombinant enzyme, pH 9.0, 35°C); Nostoc punctiforme [Kim 2017]
- 0.345 mM for oleate (recombinant enzyme, pH 9.0, 35°C); Nostoc punctiforme [Kim 2017]
- 0.66 mM for linoleate (in 0.2 M sodium borate buffer, pH 9.0, at 30°C); Pseudomonas sp. [Busquets 2004]
- 0.73 mM for alpha-linolenate (in 0.2 M sodium borate buffer, pH 9.0, at 30°C); Pseudomonas sp. [Busquets 2004]
- 0.74 mM for oleate (in 0.2 M sodium borate buffer, pH 9.0, at 30°C); Pseudomonas sp. [Busquets 2004]

kcat:
- 135 s-1 for linoleate (recombinant enzyme, pH and temperature not specified in the publication); Nostoc punctiforme [Brash 2014]
- 178 s-1 for oleate (recombinant enzyme, pH and temperature not specified in the publication); Nostoc punctiforme [Brash 2014]
- 31 s-1 for alpha-linolenate (recombinant enzyme, pH and temperature not specified in the publication); Nostoc punctiforme [Brash 2014]

kcat/KM:
- 1600 mM-1 s-1 for oleate (recombinant enzyme, pH and temperature not specified in the publication); Nostoc punctiforme [Brash 2014]
- 2100 mM-1 s-1 for linoleate (recombinant enzyme, pH and temperature not specified in the publication); Nostoc punctiforme [Brash 2014]
- 2400 mM-1 s-1 for alpha-linolenate (recombinant enzyme, pH and temperature not specified in the publication); Nostoc punctiforme [Brash 2014]

Specific activity:
- 0.096 µmol/min/mg (purified recombinant enzyme, substrate alpha-linolenate, pH 9.0, 35°C); Nostoc punctiforme [Kim 2017]
- 0.236 µmol/min/mg (purified recombinant enzyme, substrate linoleate, pH 9.0, 35°C); Nostoc punctiforme [Kim 2017]
- 0.345 µmol/min/mg (purified recombinant enzyme, substrate oleate, pH 9.0, 35°C); Nostoc punctiforme [Kim 2017]

Function:
- evolution (linoleate 10S-dioxygenase is an ancient relative of cyclooxygenase in cyanobacteria, linoleate 10S-dioxygenase works in tandem with a catalase-related protein with specific 10S-hydroperoxide lyase activity. Neighboring cyanobacterial genes, dioxygenase and catalase, are identified as linoleate 10S-dioxygenase and 10Shydroperoxide lyase, respectively. The Nostoc linoleate 10S-dioxygenase, the sequence of which contains the signature catalytic sequence of cyclooxygenases and fungal linoleate dioxygenases (YRWH), appears to be a heme dioxygenase ancestor); Nostoc punctiforme [Brash 2014]
- metabolism (the immediate downstream gene, Np-cat, encodes a specific linoleate 10S-hydroperoxide lyase (10S-hydroperoxyoleate being metabolized at only 3% of the rate) converting the product of Np-diox and working in tandem with it); Nostoc punctiforme [Brash 2014]
- physiological function (enzyme Np-diox is an oleate and linoleate heme 10S-dioxygenase-alpha-linolenate is also efficiently metabolized at lower concentrations, but it much more rapidly leads to enzyme inactivation); Nostoc punctiforme [Brash 2014]
- physiological function (the enzyme can be utilized by bacteria to detoxify free fatty acids released by wounded diatoms in the presence of copepods); uncultured bacterium [Rontani 2021]

Localisation:
- periplasm; Pseudomonas sp., uncultured bacterium [Busquets 2004, Rontani 2021]

Variants:
- optimization of conditions for 10S-hydroxy-8(E)-octadecenoic acid production from oleic acid by recombinant Escherichia coli cells expressing Nostoc punctiforme 10S-dioxygenase with the aid of a chaperone plasmid. Optimal conditions are pH 9.0, 35°C, 15 % v/v dimethyl sulfoxide, 40 g cells/l, and 10 g oleic acid/l. The activity of recombinant cells expressing 10S-dioxygenase is increased by 200% with the aid of chaperone Gro7. Production of 10S-hydroxy-8(E)-octadecenoic acid, 10S-hydroxy-8,12(E,Z)-octadecadienoic acid, and 10S-hydroxy-8,12,15(E,Z,Z)-octadecatrienoic acid from unsaturated fatty acids including oleic acid, linoleic acid, and a-linolenic acid, respectively. The soluble 10S-dioxygenase content in the crude extract of recombinant cells co-expressing the 10S-dioxygenase gene with pGro7 is higher than that of recombinant cells co-expressing pKJE7 or pG-KJE8. Production of 360 mg/g/h 10S-hydroxy-8(E)-octadecenoic acid from oleic acid; Nostoc punctiforme [Kim 2017]

Subunits:
- x * 63000, recombinant His-tagged enzyme, SDS-PAGE; Nostoc punctiforme [Kim 2017]
- monomer (1 * 45000, SDS-PAGE); Pseudomonas sp. [Busquets 2004]

Molecular weight:
- 45000 Da (1 * 45000, SDS-PAGE); Pseudomonas sp. [Busquets 2004]
- 50000 Da (gel filtration); Pseudomonas aeruginosa [Martinez 2010]

pH optimum:
- 8.5-9; Pseudomonas sp. [Busquets 2004]
- 9 (recombinant His-tagged enzyme); Nostoc punctiforme [Kim 2017]

Temperature optimum:
- 25-30 °C; Pseudomonas sp. [Busquets 2004]
- 35 °C (recombinant His-tagged enzyme); Nostoc punctiforme [Kim 2017]

Thermal stability:
- 45-70 °C (44% of activity still remains at 55°C. The enzyme is stable up to 45 °C, but sharply decreases after 50°C. Activity is completely lost at 70°C); Pseudomonas sp. [Busquets 2004]

Storage:
- 4°C, 1 week, no loss of activity (thawing and freezing decreases enzyme activity by 30%); Pseudomonas sp. [Busquets 2004]

Cloning:
- gene Npun_R5469, sequence comparisons and phylogenetic tree, recombinant expression of His-tagged enzyme in Escherichia coli; Nostoc punctiforme [Brash 2014]
- recombinant expression of His-tagged enzyme in Escherichia coli strain BL21(DE3), coexpression with chaperone Gro7; Nostoc punctiforme [Kim 2017]

Purification:
- Q Sepharose column chromatography and Macro-Prep SE 100/40 gel filtration; Pseudomonas sp. [Busquets 2004]
- recombinant His-tagged enzyme from Escherichia coli by nickel affinity chromatography; Nostoc punctiforme [Brash 2014]
- recombinant His-tagged enzyme from Escherichia coli strain BL21(DE3) by nickel affinity chromatography and dialysis; Nostoc punctiforme [Kim 2017]

Names used:
- (10S)-dioxygenase; Pseudomonas aeruginosa [Martinez 2010]
- (10S)-DOX; Pseudomonas aeruginosa [Martinez 2010]
- 10-dioxygenase; uncultured bacterium [Amiraux 2021]
- 10S-DOX; Pseudomonas aeruginosa, uncultured bacterium [Amiraux 2017, Rontani 2021, Amiraux 2021]
- 10S-DOX-like lipoxygenase; Pseudomonas aeruginosa [Amiraux 2017]
- heme dioxygenase; Nostoc punctiforme [Brash 2014]
- linoleate 10S-dioxygenase; Nostoc punctiforme [Mashhadi 2015, Brash 2014]
- linoleate 10S-DOX; Nostoc punctiforme [Mashhadi 2015]
- linoleate heme 10S-dioxygenase; Nostoc punctiforme [Brash 2014]
- LOX; Pseudomonas sp. [Busquets 2004]
- Np-diox; Nostoc punctiforme [Brash 2014]
- Npun_R5469; Nostoc punctiforme [Brash 2014]
- oleate heme 10S-dioxygenase; Nostoc punctiforme [Brash 2014]

References:
[Busquets 2004] Busquets, M.; Deroncelé, V.; Vidal-Mas, J.; Rodríguez, E.; Guerrero, A.; Manresa, A. Isolation and characterization of a lipoxygenase from Pseudomonas 42A2 responsible for the biotransformation of oleic acid into (S)-(E)-10-hydroxy-8-octadecenoic acid (2004), Antonie van Leeuwenhoek, 85, 129-139.
[Martinez 2010] Martinez, E.; Hamberg, M.; Busquets, M.; Diaz, P.; Manresa, A.; Oliw, E.H. Biochemical characterization of the oxygenation of unsaturated fatty acids by the dioxygenase and hydroperoxide isomerase of Pseudomonas aeruginosa 42A2 (2010), J. Biol. Chem., 285, 9339-9345.
[Mashhadi 2015] Mashhadi, Z.; Boeglin, W.E.; Brash, A.R. Robust inhibitory effects of conjugated linolenic acids on a cyclooxygenase-related linoleate 10S-dioxygenase Comparison with COX-1 and COX-2 (2015), Biochim. Biophys. Acta, 1851, 1346-1352 .
[Kim 2017] Kim, M.J.; Seo, M.J.; Shin, K.C.; Oh, D.K. Production of 10S-hydroxy-8(E)-octadecenoic acid from oleic acid by whole recombinant Escherichia coli cells expressing 10S-dioxygenase from Nostoc punctiforme PCC 73102 with the aid of a chaperone (2017), Biotechnol. Lett., 39, 133-139 .
[Brash 2014] Brash, A.R.; Niraula, N.P.; Boeglin, W.E.; Mashhadi, Z. An ancient relative of cyclooxygenase in cyanobacteria is a linoleate 10S-dioxygenase that works in tandem with a catalase-related protein with specific 10S-hydroperoxide lyase activity (2014), J. Biol. Chem., 289, 13101-13111 .
[Amiraux 2017] Amiraux, R.; Belt, S.; Vaultier, F.; Galindo, V.; Gosselin, M.; Bonin, P.; Rontani, J. Monitoring photo-oxidative and salinity-induced bacterial stress in the Canadian Arctic using specific lipid tracers (2017), Mar. Chem., 194, 89-99 .
[Rontani 2021] Rontani, J.; Smik, L.; Vaultier, F.; Widdicombe, C.; Belt, S. Seasonal monitoring of lipid degradation processes in the western English Channel links bacterial 10S-DOX enzyme activity to free fatty acid production by phytoplankton (2021), Mar. Chem., 230, 103928 .
[Amiraux 2021] Amiraux, R.; Patricia, B.; Christopher, B.; Jean-Francois, R. Use of stress signals of their attached bacteria to monitor sympagic algae preservation in Canadian arctic sediments (2021), Microorganisms, 9, 2626 .